Pathway: gluconeogenesis
Organism: Neisseria meningitidis serogroup A / serotype 4A (strain DSM 15465 / Z2491)

Class: Carbohydrate biosynthesis

Member: Fructose-1,6-bisphosphatase class 1, gene fbp (NMA1259), UniProt A1IRQ3, EC 3.1.3.11
  beta-D-fructose 1,6-bisphosphate + H2O = beta-D-fructose 6-phosphate + phosphate [RHEA:11064]
  Cofactors: Mg(2+)
  Location: Cytoplasm
  Evidence for the pathway: by sequence model
Member: Glucose-6-phosphate isomerase 1, gene pgi1 (NMA1604), UniProt Q9JTW1, EC 5.3.1.9
  alpha-D-glucose 6-phosphate = beta-D-fructose 6-phosphate [RHEA:11816]
  Location: Cytoplasm
  Evidence for the pathway: by sequence model
Member: Glucose-6-phosphate isomerase 2, gene pgi2 (NMA2154), UniProt Q9JSS6, EC 5.3.1.9
  alpha-D-glucose 6-phosphate = beta-D-fructose 6-phosphate [RHEA:11816]
  Location: Cytoplasm
  Evidence for the pathway: by sequence model
Member: Triosephosphate isomerase, gene tpiA (NMA0570), UniProt Q9JW31, EC 5.3.1.1
  D-glyceraldehyde 3-phosphate = dihydroxyacetone phosphate [RHEA:18585]
  Location: Cytoplasm
  Function: Involved in the gluconeogenesis. Catalyzes stereospecifically the conversion of dihydroxyacetone phosphate (DHAP) to D-glyceraldehyde-3-phosphate (G3P).
  Evidence for the pathway: by sequence model
